MiRNAs, their related gene targets and cellular pathways likely involved in MFS aortopathy
Specific miRNA and Gene Deregulation Characterize the Increased Angiogenic Remodeling of Thoracic Aneurysmatic Aortopathy in Marfan Syndrome. Federico D’Amico, et al. Int J Mol Sci. 2020 Sep;21(18):6886. PMC7555983, F6

Schematic representation of miRNAs, their related gene targets and cellular pathways likely involved in MFS aortopathy. In blue, miRNAs involved with the Hippo signaling pathway (related to adherens junctions) and TP53 signaling (related to cell cycle); in black, miRNAs belonging to the “cell cycle” pathway; in green, miRNAs belonging to the “P53 signaling” pathway. MiR-26a and miR-217 are involved in Hippo signaling, whereas miR-145 and miR-25 are involved with adherens junction regulation, and their downregulation promotes the activation of CDH1/APC genes, allowing for matrix remodeling. MiR-27b, miR-30d, miR-27a and miR-29c are involved in P53 signaling, whereas let-7f-5p is involved in “cell cycle signaling”, likely through CCNA2 and TP53 upregulation. Downregulation of the miR-29 family induces the expression of collagen types I and III, influencing cardiac fibrosis, which is likely responsible for the compromised aortic distensibility and systemic compliance in MFS patients.

Candidate Homo sapiens genes, from OCR of the figure and alias matching: APC, CDH1, CCNA2
